Candidate Mus musculus genes, from OCR of the figure and alias matching: Rpe, Ldhb, mct1

Caption: Diagram of key metabolic pathways (glycolysis, aerobic glycolysis, penthose phosphate pathway (PPP), and Kennedy pathway (KP)), transporters (GLUT1, MCT1), enzymes (lactate dehydrogenase B (LDHB)), and feedback metabolite flow between the RPE and the rods considered in our model. The metabolic pathway blocks represent several enzymatic reactions, and each reaction uses a specific metabolite as substrate to produce another metabolite. The RPE transports glucose from the choroid into the photoreceptors and keeps only a small portion to be converted into pyruvate through glycolysis. The transport is enabled by GLUT1. Once in the photoreceptors, glucose enters the glycolysis pathway from which intermediate metabolites are directed to the PPP and KP. Pyruvate, the end product of glycolysis, is reduced into lactate by aerobic glycolysis in the rods. Lactate is cleared from the rods, and transported to the interphotoreceptor matrix by MCT1, which also transports it into the RPE. Inside the RPE, lactate is converted to pyruvate by LDHB to be oxidized and processed by the tricarboxylic acid cycle, also known as the Krebs cycle.
Paper: A mathematical model of GLUT1 modulation in rods and RPE and its differential impact in cell metabolism. Andrea Aparicio, et al. Sci Rep. 2022;12:10645. PMC9226191, F1
Pathway figure: Mathematical model of GLUT1 modulation in rods and RPE and its differential impact in cell metabolism
